A drug

[Properties]
Formula: C16H12O3
Exact mass: 252.0786
Mol weight: 252.26

[Efficacy]
Anticoagulant, Vitamin K antagonist

[Targets]
GGCX

[Pathways of the targets]
Ubiquinone and other terpenoid-quinone biosynthesis (hsa00130)

[Interactions]
Drug interaction

[Class]
Blood modifier agent
DG01950  Antithrombotic agent
DG01708  Coumarin anticoagulant
DG01761  Phenindion type coumarin derivative

The drug described above: Anisindione (INN)
KEGG drug D07457
Also called: Miradon (TN)

[Classification]
Drug groups > Blood modifier agent > DG01950  Antithrombotic agent > DG01708  Coumarin anticoagulant > DG01761  Phenindion type coumarin derivative
Target-based classification of drugs > Enzymes > Lyases (EC4) > Carboxy-lyases > GGCX

[Comment]
Phenindione (indandione) derivative

[Cross-references]
CAS: 117-37-3
PubChem: 51091788
ChEBI: 133809
LigandBox: D07457
J-GLOBAL: J36.826A
